# Protein maoC (maoC, b1387, UniProt P77455); also called Phenylacetic acid degradation protein paaZ

Organism: Escherichia coli K-12 MG1655
EC: 3.3.2.12, 1.2.1.91
General function: Involved in oxidoreductase activity
Specific function: Specific function unknown

## Reactions
3-Oxo-5,6-dehydrosuberyl-CoA semialdehyde + NADP + Water <=> 3-Oxo-5,6-dehydrosuberyl-CoA + NADPH + Hydrogen ion
2-Oxepin-2(3H)-ylideneacetyl-CoA + Water <=> 3-Oxo-5,6-dehydrosuberyl-CoA semialdehyde
a (3S)-3-hydroxyacyl-CoA <= a trans-2-enoyl-CoA + Water
2-Oxepin-2(3H)-ylideneacetyl-CoA + Water => 3-oxo-5,6-dehydrosuberyl-CoA semialdehyde
3-oxo-5,6-dehydrosuberyl-CoA semialdehyde + NADP + Water => 3-Oxo-5,6-dehydrosuberyl-CoA + NADPH + Hydrogen ion

## Pathways
Microbial metabolism in diverse environments (ec01120); Phenylalanine metabolism (ec00360)

## Metabolites
2-Oxepin-2(3H)-ylideneacetyl-CoA; 3-Oxo-5,6-dehydrosuberyl-CoA; 3-Oxo-5,6-dehydrosuberyl-CoA semialdehyde; Hydrogen ion; NADP; NADPH; Water

## Gene Ontology
Function: catalytic activity; oxidoreductase activity
Process: metabolic process; oxidation reduction

## References
PMID 9097039, PMID 9278503, PMID 10766858, PMID 9748275, PMID 16738553